RUVBL1
Type: protein
Organism: Homo sapiens
Identifier: Q9Y265
Protein name: RuvB-like 1

Targets:
RUVBL1 is a component of INO80 complex (complex). PMID 25016522
RUVBL1 is a component of NuA4 complex (complex). PMID 14966270
RUVBL1 is a component of R2SP co-chaperone (complex). PMID 29844425
RUVBL1 is a component of R2TP core co-chaperone (complex). PMID 29662061